MGRN1: pathway-derived functional interactions
Reactome functional interaction network. Organism: Homo sapiens.

- MGRN1 is acted on by [expression control] CTCF, SRF.